Organism: Dorea longicatena DSM 13814
Source: RegPrecise 3
Regulator type: RNA regulatory element
Size: 9 genes in 3 operons
Method: comparative genomics reconstruction; positions are relative to the first gene's start codon

Regulated operons:
Operon thiS-thiF-thiG-thiH-thiE
  Element: TAGATAAAACACGGG... at -327 (score 67.3)
  thiS (DORLON_01209): Thiamine biosynthesis protein ThiS
  thiF (DORLON_01208): Sulfur carrier protein adenylyltransferase ThiF
  thiG (DORLON_01207): Thiazole biosynthesis protein ThiG
  thiH (DORLON_01206): Thiazole biosynthesis protein ThiH
  thiE (DORLON_01205): Thiamin-phosphate pyrophosphorylase (EC 2.5.1.3)
Operon thiM-thiE-thiD
  Element: GAAAAGGGGAGTCCG... at -280 (score 36.4)
  thiM (DORLON_02556): Hydroxyethylthiazole kinase (EC 2.7.1.50)
  thiE (DORLON_02557): Thiamin-phosphate pyrophosphorylase (EC 2.5.1.3)
  thiD (DORLON_02558): Phosphomethylpyrimidine kinase (EC 2.7.4.7)
Operon thiW
  Element: TATAAACAGGGGGGA... at -445 (score 55.3)
  thiW (DORLON_00841): Substrate-specific component ThiW of predicted thiazole ECF transporter

Regulon: TPP regulon
Biological process: Thiamine biosynthesis
Effector: Thiamine pyrophosphate
Regulator family: RF00059
Regulog: TPP - Clostridia-3
